Proposed model
Single-cell RNA sequencing reveals that myeloid S100A8/A9 is a novel regulator of the transition from adaptive hypertrophy to heart failure after pressure overload. Wei-Jia Yu, et al. Theranostics. 2025;15(16). PMC12374730, F9

Schematic diagram of the proposed model. TAC induces early neutrophil infiltration, characterized by high expression of S100A8/A9. This response triggers inflammation and adaptive cardiac hypertrophy via the p38 MAPK/JNK/AP-1 axis, which induces release of CCL2 and CCL6. These secreted chemokines subsequently promote infiltration of the BM-derived CCR2+ macrophages, which also present elevated S100A8/A9 expression. Mechanistically, S100A8/A9 activates ER stress/NF-κB/NLRP3 signaling, which promotes the polarization of macrophages toward the M1 phenotype, while concurrently stimulating the AKT/Calcineurin A and TGF-β/Smad2/3 pathways. This cascade ultimately exacerbates maladaptive cardiac hypertrophy and accelerates HF progression

Candidate Homo sapiens genes, from OCR of the figure and alias matching: S100A9, S100A8, CCR2, CCL2, NLRP3, SMAD2
Candidate Mus musculus genes, from OCR of the figure and alias matching: S100a9, S100a8, Ccr2, Ccl2, Il1, Ccl6, Nlrp3, Smad2
